Measured equilibrium constants and enthalpies of enzyme-catalysed reactions
pyrophosphate(aq) + D-fructose 6-phosphate(aq) = orthophosphate(aq) + D-fructose 1,6-bisphosphate(aq)
  84BER/COO Method: spectrophotometry and NMR.
  - K' 0.006, T 298.15 K, pH 8, rating B

Thermodynamics of the reactions of pyrophosphate-fructose-6-phosphate 1-phosphotransferase (EC 2.7.1.90), NIST TECRDB.